SynGO synapse annotation of Stx3
GO-CAM causal activity model. Organism: Mus musculus.
Rationale: Figure 1: In a neuronal culture model of LTP, activation of NMDARs by bath application of the coagonist glycine causes an increase in the surface expression of endogenous GluA1-containing AMPARs compared to untreated control cells. ShRNA-mediated Stx-3 KD significantly impaired both glycine-induced increases in GluA1 surface expression in culture and LTP recorded in acute slices. Figure 2: mEPSC amplitude nor its frequency were affected by the Stx-3 KD. Thus, postsynaptic Stx-3 is not required for basal transmission.. Experimental description: M&M:CD1 (Charles River) mice (8-12 g) were prepared for stereotactic injection of lentiviruses using standard procedures.
Gene products: Stx3

Annotated activities:
1. activity of Stx3 [PMID 23395379]
   part of: exocytic insertion of neurotransmitter receptor to postsynaptic membrane (occurs in glutamatergic synapse (part of hippocampal formation)) [PMID 23395379]